THG1L (Homo sapiens): relations recorded in Comparative Toxicogenomics Database

THG1L is affected by 2-palmitoylglycerol [PMID 37199045]; Arsenic [PMID 25304211]; Glucose [PMID 10026205]; Lactic Acid [PMID 30851411]; N(alpha)-methyl-L-tryptophan [PMID 31054353]; Resveratrol [PMID 23557933]; acrylamide [PMID 32763439]; aflatoxin B1 [PMID 27153756]; all-trans-retinoic acid [PMID 33167477]; alpha phellandrene [PMID 25075043]; benzo[a]pyrene [PMID 27901495]; benzo[a]pyrene diol epoxide I [PMID 20382639]; cisplatin [PMID 27392435]; cyclosporin A [PMID 20106945, 25562108]; nickel atom [PMID 25583101]; paracetamol [PMID 25704631]; silicon dioxide [PMID 25895662]; temozolomide [PMID 31758290]; valproic acid [PMID 25979313].